Pathway figure: Metabolic fates of glucose in mammalian cells
Paper: Energy Metabolism of the Osteoblast: Implications for Osteoporosis. Wen-Chih Lee, et al. Endocr Rev. 2017 Jun 1;38(3):255-266. PMC5460680, F2

Caption: Metabolic fates of glucose in mammalian cells. Major biochemical pathways are denoted in red, with the main product from each pathway shown in blue. Glucose is used to produce not only energy but also intermediate metabolites for biosynthesis. Several key enzymes are highlighted in green. Note that citrate can be exported from mitochondria and converted to acetyl-coA in the nucleus to exert epigenetic regulation on gene expression. Although the metabolic pathways are common among different cell types, their relative importance likely varies depending on the biological function of each cell. G3pdh, glycerol-3-phosphate dehydrogenase; G6pdh, G6P dehydrogenase; Gfat, glutamine–fructose-6-phosphate transaminase; Pdh, pyruvate dehydrogenase; Phgdh, phosphoglycerate dehydrogenase; Ldha, lactate dehydrogenase; OAA, oxaloacetate; PRPP, phosphoribosyl pyrophosphate; UDPGlcNAc, uridine diphosphate N-acetylglucosamine.
